# L-glutamate:4-aminobutyryl-[acp] ligase (ADP-forming)
KEGG reaction R08906

Equation:
ATP + L-Glutamate + 4-Aminobutyryl-[acp] <=> ADP + Orthophosphate + 4-(gamma-L-Glutamylamino)butanoyl-[acp]

Compounds:
  ATP (C00002, C10H16N5O13P3)
  ADP (C00008, C10H15N5O10P2)
  Orthophosphate (C00009, H3PO4)
  L-Glutamate (C00025, C5H9NO4)
  4-Aminobutyryl-[acp] (C18007, C4H8NOSR)
  4-(gamma-L-Glutamylamino)butanoyl-[acp] (C18008, C9H15N2O4SR)

Substrate-product pairs:
  ATP / ADP (RC00002)
  L-Glutamate / 4-(gamma-L-Glutamylamino)butanoyl-[acp] (RC00090)
  4-Aminobutyryl-[acp] / 4-(gamma-L-Glutamylamino)butanoyl-[acp] (RC00096)

Pathways:
  Neomycin, kanamycin and gentamicin biosynthesis (map00524)
  Biosynthesis of secondary metabolites (map01110)

Enzymes:
  [butirosin acyl-carrier protein]---L-glutamate ligase (EC 6.2.1.39)

Orthologs:
  [BtrI acyl-carrier protein]--L-glutamate ligase (btrJ, K13559)

Cross-references:
  RHEA: 53955
